A drug

Properties
Formula: (C7H10NO7P2. Na)2. 5H2O
Exact mass: 700.0189
Mol weight: 700.26

Efficacy
Antiresorptive, Osteoporosis agent, Farnesylpyrophosphate synthetase inhibitor

Diseases
Osteoporosis
Glucocorticoid-induced osteoporosis
Paget's disease of bone

Targets
FDPS

Pathways of the targets
Terpenoid backbone biosynthesis (hsa00900)

Interactions
Drug interaction

Class
Musculo-skeletal system agent
DG03232  Osteoporosis agent
DG01600  Bisphosphonate

This drug is Sodium risedronate hydrate (JP18).
KEGG drug D03234
Also called: Sodium risedronate hemipentahydrate; Actonel (TN)

Classification
Anatomical Therapeutic Chemical (ATC) classification > M MUSCULO-SKELETAL SYSTEM > M05 DRUGS FOR TREATMENT OF BONE DISEASES > M05B DRUGS AFFECTING BONE STRUCTURE AND MINERALIZATION > M05BA Bisphosphonates > M05BA07 Risedronic acid
USP drug classification > Metabolic Bone Disease Agents > Bisphosphonates > Risedronate
Therapeutic category of drugs in Japan > 3  Agents affecting metabolism > 39  Other agents affecting metabolism > 399  Miscellaneous > 3999  Others
Drug groups > Musculo-skeletal system agent > DG03232  Osteoporosis agent > DG01600  Bisphosphonate > DG00786  Risedronic acid
Drug classes > Musculo-skeletal system agent > DG03232  Osteoporosis agent
Target-based classification of drugs > Enzymes > Transferases (EC2) > Alkyl/Aryl transferases > FDPS
Drugs listed in the Japanese Pharmacopoeia > Chemicals
New drug approvals in Japan [br08318.html] > Drugs with new active ingredients

Comment
Bisphosphonate
Therapeutic category: 3999
ATC code: M05BA07
Chemical structure group: DG00786
Product (DG00786): D00942<US> D03234<JP/US> D11570<US>

Cross-references
PubChem: 17397387
LigandBox: D03234
